# farnesyl diphosphate
Type: metabolite

Targets:
1. LPA2 receptor [LPAR2] (agonist; pIC50 5.7; human; PMID 19366702)
2. LPA3 receptor [LPAR3] (antagonist; pKd 6.8; human; PMID 17092771)
3. LPA3 receptor [LPAR3] (antagonist, selective; pIC50 6.8; human; PMID 19366702)
4. LPA4 receptor [LPAR4] (antagonist; pIC50 5.7; human; PMID 19366702)
5. LPA5 receptor [LPAR5] (agonist, partial agonist; pEC50 5.8-6.5; human; PMID 19366702, 18499677)
6. TRPV3 [Trpv3] (activator, activation, selective; pEC50 6.9; mouse; Specifically activates TRPV3 among the tested TRP channels; PMID 20395302)